Receptor: GABRA2
Organism: Homo sapiens
Protein name: Gamma-aminobutyric acid receptor subunit alpha-2

Ligands in cell-cell communication lists:
- Allopregnanolone: listed by MEBOCOST, MetaLinksDB; metabolite receptor; metabolite inhibition
- Tetrahydrodeoxycorticosterone: listed by MEBOCOST, MetaLinksDB; metabolite receptor; metabolite inhibition
- gamma-Aminobutyric acid: listed by MEBOCOST, MetaLinksDB; metabolite receptor; metabolite activation; score 986
- Ethanol: listed by MetaLinksDB; metabolite inhibition; score 944
- GABA (made or released through GAD1+GAD2+SLC32A1): listed by NeuronChatDB; Neurotransmitter
- NPTN (Neuroplastin): listed by NicheNet v1; predicted
- Potassium: listed by MetaLinksDB; metabolite inhibition; score 900
- Zinc: listed by MEBOCOST; metabolite receptor